RD162 compound
Homo sapiens, Comparative Toxicogenomics Database, MeSH C540715

Interactions in context:
- RD162 compound binds to and results in decreased localization of and results in decreased activity of AR protein (PMID 19359544)
